MNXR190726: Biotin acetyl CoA carboxylase ligase

Reaction: biotinyl-5'-AMP + diphosphate = H(+) + biotin + ATP
Mass and charge balanced.
Compounds:
- biotinyl-5'-AMP (MNXM1104306; chebi:62414), C20H27N7O9PS, charge -1, SMILES NC1=NC=NC2=C1N=CN2[C@@H]1O[C@H](COP(=O)([O-])OC(=O)CCCC[C@@H]2SC[C@@H]3NC(=O)N[C@@H]32)[C@@H](O)[C@H]1O
- diphosphate (MNXM11; chebi:33019), HO7P2, charge -3, SMILES [H]OP(=O)([O-])OP(=O)([O-])[O-]
- H(+) (MNXM1; mnx:PROTON), H, charge 1, SMILES [H+]
- biotin (MNXM304; chebi:57586), C10H15N2O3S, charge -1, SMILES O=C([O-])CCCC[C@@H]1SC[C@@H]2NC(=O)N[C@@H]21
- ATP (MNXM3; chebi:30616), C10H12N5O13P3, charge -4, SMILES NC1=NC=NC2=C1N=CN2[C@@H]1O[C@H](COP(=O)([O-])OP(=O)([O-])OP(=O)([O-])[O-])[C@@H](O)[C@H]1O
EC numbers: 6.2.1.11 (biotin--CoA ligase); 6.3.4.10 (biotin--[propionyl-CoA-carboxylase (ATP-hydrolyzing)] ligase); 6.3.4.11 (biotin--[methylcrotonoyl-CoA-carboxylase] ligase); 6.3.4.15 (biotin--[biotin carboxyl-carrier protein] ligase); 6.3.4.9 (biotin--[methylmalonyl-CoA-carboxytransferase] ligase)

The same reaction in each source database:
- BiGG BACCL (Biotin acetyl CoA carboxylase ligase): Diphosphate + Biotinyl 5  AMP C20H27N7O9PS = ATP C10H12N5O13P3 + Biotin + H+
- BiGG BACCLm (Biotin-[acetyl-CoA-carboxylase] ligase, mitochondrial): Diphosphate + Biotinyl 5  AMP C20H27N7O9PS = ATP C10H12N5O13P3 + H+ + Biotin
- KEGG R01074 (biotin:CoA ligase (AMP-forming); ATP:biotin adenylyltransferase; biotin:apo-[carboxylase] ligase (AMP-forming)): ATP + Biotin <=> Diphosphate + Biotinyl-5'-AMP
- MetaCyc RXN0-7192: biotin + ATP + H+ => biotinyl-5'-adenylate + diphosphate
- Rhea 31115: biotin + ATP + H(+) = biotinyl-5'-AMP + diphosphate
- ModelSEED rxn00792 (biotin:CoA ligase (AMP-forming); ATP:biotin adenylyltransferase; Biotin:CoA ligase (AMP-forming); Biotin:apo-[carboxylase] ligase (AMP-forming); R01074; biotin-[acetyl-CoA-carboxylase] ligase; biotin-acetyl-CoA-carboxylase-ligase; biotin:apo-[carboxylase] ligase (AMP-forming)): ATP + BIOT = PPi + Biotinyl-5-AMP
- ModelSEED rxn47090: ATP + BIOT = PPi + bio-5'-AMP
- VMH BACCL: h + ATP + Biotin => Diphosphate + Biotinyl-5-AMP
- VMH BACCLi: Diphosphate + Biotinyl-5-AMP => h + ATP + Biotin
- VMH BACCLm: h + ATP + Biotin => Diphosphate + Biotinyl-5-AMP
